CAPN2: innate immunity interactions
Curated in InnateDB. Organism: Homo sapiens.

Cleavage reaction involving ATG5 and CAPN2 (cleavage reaction; CAPN2 as enzyme, ATG5 as enzyme target). protease assay, PMID 16998475
Cleavage reaction involving PTPN1 and CAPN2 (cleavage; CAPN2 as enzyme, PTPN1 as enzyme target). protease assay, T cell, T-lymphocyte cell line, PMID 9470132
Phosphorylation of CAPN2 by MAPK1 (phosphorylation reaction; MAPK1 as enzyme, CAPN2 as enzyme target). protein kinase assay, PMID 14993287